Reaction class: C8x-C8y:*-O5x:N5x+N5x-N4x+N5x; N5x-N4x:*-*:C8x+C8y-C8y+C8y
KEGG reaction class RC03569 (atom-type changes at the reaction centre, the different atoms and the matched atoms)

Substrate-product pairs
8-Hydroxyadenine / 2,8-Dihydroxyadenine

Reactions
8-Hydroxyadenine + NAD+ + H2O <=> 2,8-Dihydroxyadenine + NADH + H+ (R12988)
8-Hydroxyadenine + H2O + Oxygen <=> 2,8-Dihydroxyadenine + Hydrogen peroxide (R12990)

Pathways
Purine metabolism (rn00230)

Orthologs
xanthine dehydrogenase/oxidase [EC:1.17.1.4 1.17.3.2] (K00106)
